Relations of Homo sapiens MIR8060 in Comparative Toxicogenomics Database, through Pathway Commons

MIR8060 is affected by toluene [PMID 28245982].